Pathway: heme O biosynthesis
Organism: Lysinibacillus sphaericus (strain C3-41)

Class: Porphyrin-containing compound metabolism

Sub-pathway: heme O from protoheme
Step 1 of 1: Protoheme IX farnesyltransferase 1, gene ctaB1 (Bsph_1395), UniProt B1HPV1, EC 2.5.1.141
  heme b + (2E,6E)-farnesyl diphosphate + H2O = Fe(II)-heme o + diphosphate [RHEA:28070]
  Location: Cell membrane; Multi-pass membrane protein
  Evidence for the pathway: by sequence model
Step 1 of 1: Protoheme IX farnesyltransferase 2, gene ctaB2 (Bsph_3656), UniProt B1HST2, EC 2.5.1.141
  heme b + (2E,6E)-farnesyl diphosphate + H2O = Fe(II)-heme o + diphosphate [RHEA:28070]
  Location: Cell membrane; Multi-pass membrane protein
  Function: Converts heme B (protoheme IX) to heme O by substitution of the vinyl group on carbon 2 of heme B porphyrin ring with a hydroxyethyl farnesyl side group.
  Evidence for the pathway: by sequence model
